Type: synthetic organic, approved drug

Targets:
1. RyR1 [RYR1] (antagonist, non-selective; human)
2. RyR3 [RYR3] (antagonist, non-selective; human)

Ligand: dantrolene